Curated chemical-gene interactions, Comparative Toxicogenomics Database (part 1 of 8)
Organism: Rattus norvegicus

The compound results in decreased expression of protein:
- Ar, Cyp11a1, Hsd3b1, Ppargc1a, Sirt1, Star (PMID 35803362)
- Bcl2, Gnrh1 (PMID 37601897)
- Fshb, Lhb (PMID 31424294)
- Gja1, Ogg1 (PMID 37837293)

The compound results in increased expression of protein:
- Casp3, Esr2, Il6, Mpo, Nfkb1, Tnf, Tp53 (PMID 37601897)
- Fshr, Gper1, Sox9 (PMID 35803362)

The compound results in decreased expression of mRNA:
- Ar, Cyp11a1, Gnrhr, Hsd3b1, Star (PMID 35803362)

The compound results in decreased activity of protein:
- Hsd17b1, Hsd3b1 (PMID 37601897)
- Cat (PMID 31424294)
- Hsd11b2 (PMID 36871355)
- Oga (PMID 31332466)

The compound results in increased expression of mRNA:
- Fshr, Gper1, Sox9 (PMID 35803362)

The compound results in increased acetylation of protein:
- Akt1, Creb1 (PMID 31332466)

The compound results in increased activity of protein:
- Ggt1, Xdh (PMID 37601897)

The compound binds to protein:
- Ar (PMID 31836225)

The compound results in decreased phosphorylation of protein:
- H2ax (PMID 37837293)

Interactions in context:
- [bisphenol A co-treated with the compound co-treated with bisphenol S] results in decreased expression of 1700001K19RIKL mRNA (PMID 36041667)
- [bisphenol A co-treated with the compound co-treated with bisphenol S] results in decreased expression of AADACL4FM2 mRNA (PMID 36041667)
- [bisphenol A co-treated with the compound co-treated with bisphenol S] results in decreased expression of AARSD1 mRNA (PMID 36041667)
- [bisphenol A co-treated with the compound co-treated with bisphenol S] results in decreased expression of AATK mRNA (PMID 36041667)
- [bisphenol A co-treated with the compound co-treated with bisphenol S] results in decreased expression of ABCB8 mRNA (PMID 36041667)
- [bisphenol A co-treated with the compound co-treated with bisphenol S] results in decreased expression of ABCB9 mRNA (PMID 36041667)
- [bisphenol A co-treated with the compound co-treated with bisphenol S] results in decreased expression of ABHD11 mRNA (PMID 36041667)
- [bisphenol A co-treated with the compound co-treated with bisphenol S] results in increased expression of ABHD16A mRNA (PMID 36041667)
- [bisphenol A co-treated with the compound co-treated with bisphenol S] results in decreased expression of ABHD17A mRNA (PMID 36041667)
- [bisphenol A co-treated with the compound co-treated with bisphenol S] results in increased expression of ABHD17B mRNA (PMID 36041667)
- [bisphenol A co-treated with the compound co-treated with bisphenol S] results in increased expression of ABI1 mRNA (PMID 36041667)
- [bisphenol A co-treated with the compound co-treated with bisphenol S] results in increased expression of ACAA1A mRNA (PMID 36041667)
- [bisphenol A co-treated with the compound co-treated with bisphenol S] results in increased expression of ACAP3 mRNA (PMID 36041667)
- [bisphenol A co-treated with the compound co-treated with bisphenol S] results in decreased expression of ACBD4 mRNA (PMID 36041667)
- [bisphenol A co-treated with the compound co-treated with bisphenol S] results in increased expression of ACD mRNA (PMID 36041667)
- [the compound co-treated with bisphenol S co-treated with bisphenol B] promotes the reaction [NG-Nitroarginine Methyl Ester results in increased activity of ACHE protein] (PMID 39577800)
- [the compound co-treated with bisphenol S co-treated with bisphenol B] results in increased activity of ACHE protein (PMID 39577800)
- NG-Nitroarginine Methyl Ester promotes the reaction [[the compound co-treated with bisphenol S co-treated with bisphenol B] results in increased activity of ACHE protein] (PMID 39577800)
- thymoquinone inhibits the reaction [[the compound co-treated with bisphenol S co-treated with bisphenol B] promotes the reaction [NG-Nitroarginine Methyl Ester results in increased activity of ACHE protein]] (PMID 39577800)
- thymoquinone inhibits the reaction [[the compound co-treated with bisphenol S co-treated with bisphenol B] results in increased activity of ACHE protein] (PMID 39577800)
- thymoquinone inhibits the reaction [NG-Nitroarginine Methyl Ester promotes the reaction [[the compound co-treated with bisphenol S co-treated with bisphenol B] results in increased activity of ACHE protein]] (PMID 39577800)
- [bisphenol A co-treated with the compound co-treated with bisphenol S] results in decreased expression of ACOT1 mRNA (PMID 36041667)
- [bisphenol A co-treated with the compound co-treated with bisphenol S] results in increased expression of ACOT4 mRNA (PMID 36041667)
- [bisphenol A co-treated with the compound co-treated with bisphenol S] results in increased expression of ACSF3 mRNA (PMID 36041667)
- [bisphenol A co-treated with the compound co-treated with bisphenol S] results in increased expression of ACSM5 mRNA (PMID 36041667)
- [bisphenol A co-treated with the compound co-treated with bisphenol S] results in decreased expression of ACTA2 mRNA (PMID 36041667)
- [bisphenol A co-treated with the compound co-treated with bisphenol S] results in decreased expression of ACTN4 mRNA (PMID 36041667)
- [bisphenol A co-treated with the compound co-treated with bisphenol S] results in increased expression of ACTR3B mRNA (PMID 36041667)
- [the compound co-treated with bisphenol S co-treated with bisphenol B co-treated with NG-Nitroarginine Methyl Ester] results in increased activity of ADA protein (PMID 39577800)
- [the compound co-treated with bisphenol S co-treated with bisphenol B] promotes the reaction [NG-Nitroarginine Methyl Ester results in increased activity of ADA protein] (PMID 39577800)
- [the compound co-treated with bisphenol S co-treated with bisphenol B] results in increased activity of ADA protein (PMID 39577800)
- thymoquinone inhibits the reaction [[the compound co-treated with bisphenol S co-treated with bisphenol B co-treated with NG-Nitroarginine Methyl Ester] results in increased activity of ADA protein] (PMID 39577800)
- thymoquinone inhibits the reaction [[the compound co-treated with bisphenol S co-treated with bisphenol B] promotes the reaction [NG-Nitroarginine Methyl Ester results in increased activity of ADA protein]] (PMID 39577800)
- thymoquinone inhibits the reaction [[the compound co-treated with bisphenol S co-treated with bisphenol B] results in increased activity of ADA protein] (PMID 39577800)
- [bisphenol A co-treated with the compound co-treated with bisphenol S] results in decreased expression of ADAM11 mRNA (PMID 36041667)
- [bisphenol A co-treated with the compound co-treated with bisphenol S] results in decreased expression of ADAM15 mRNA (PMID 36041667)
- [bisphenol A co-treated with the compound co-treated with bisphenol S] results in decreased expression of ADAP1 mRNA (PMID 36041667)
- [bisphenol A co-treated with the compound co-treated with bisphenol S] results in decreased expression of ADAT1 mRNA (PMID 36041667)
- [bisphenol A co-treated with the compound co-treated with bisphenol S] results in increased expression of ADCY9 mRNA (PMID 36041667)
- [bisphenol A co-treated with the compound co-treated with bisphenol S] results in decreased expression of ADD2 mRNA (PMID 36041667)
- [bisphenol A co-treated with the compound co-treated with bisphenol S] results in decreased expression of ADGRB2 mRNA (PMID 36041667)
- [bisphenol A co-treated with the compound co-treated with bisphenol S] results in decreased expression of ADGRL1 mRNA (PMID 36041667)
- [bisphenol A co-treated with the compound co-treated with bisphenol S] results in increased expression of ADGRL3 mRNA (PMID 36041667)
- [bisphenol A co-treated with the compound co-treated with bisphenol S] results in decreased expression of ADIPOQ mRNA (PMID 36041667)
- [bisphenol A co-treated with the compound co-treated with bisphenol S] results in increased expression of ADPRH mRNA (PMID 36041667)
- [bisphenol A co-treated with the compound co-treated with bisphenol S] results in decreased expression of ADRA1B mRNA (PMID 36041667)
- [bisphenol A co-treated with the compound co-treated with bisphenol S] results in increased expression of ADRA2C mRNA (PMID 36041667)
- [bisphenol A co-treated with the compound co-treated with bisphenol S] results in decreased expression of AFMID mRNA (PMID 36041667)
- [bisphenol A co-treated with the compound co-treated with bisphenol S] results in decreased expression of AGL mRNA (PMID 36041667)
- [bisphenol A co-treated with the compound co-treated with bisphenol S] results in increased expression of AGO1 mRNA (PMID 36041667)
- [bisphenol A co-treated with the compound co-treated with bisphenol S] results in decreased expression of AGPAT1 mRNA (PMID 36041667)
- [bisphenol A co-treated with the compound co-treated with bisphenol S] results in decreased expression of AGPAT4 mRNA (PMID 36041667)
- [bisphenol A co-treated with the compound co-treated with bisphenol S] results in decreased expression of AHI1 mRNA (PMID 36041667)
- [bisphenol A co-treated with the compound co-treated with bisphenol S] results in decreased expression of AKAP17A mRNA (PMID 36041667)
- [bisphenol A co-treated with the compound co-treated with bisphenol S] results in decreased expression of AKAP8L mRNA (PMID 36041667)
- [bisphenol A co-treated with the compound co-treated with bisphenol S] results in increased expression of AKR1D1 mRNA (PMID 36041667)
- [bisphenol A co-treated with the compound co-treated with bisphenol S] results in increased expression of AKT1 mRNA (PMID 36041667)
- [bisphenol A co-treated with the compound co-treated with bisphenol S] results in decreased expression of AKT1S1 mRNA (PMID 36041667)
- [bisphenol A co-treated with the compound co-treated with bisphenol S] results in decreased expression of ALAS1 mRNA (PMID 36041667)
- [bisphenol A co-treated with the compound co-treated with bisphenol S] results in increased expression of ALCAM mRNA (PMID 36041667)
- [bisphenol A co-treated with the compound co-treated with bisphenol S] results in increased expression of ALDH1L1 mRNA (PMID 36041667)
- [bisphenol A co-treated with the compound co-treated with bisphenol S] results in increased expression of ALG2 mRNA (PMID 36041667)
- [bisphenol A co-treated with the compound co-treated with bisphenol S] results in decreased expression of ALKBH2 mRNA (PMID 36041667)
- [bisphenol A co-treated with the compound co-treated with bisphenol S] results in decreased expression of ALKBH7 mRNA (PMID 36041667)
- [bisphenol A co-treated with the compound co-treated with bisphenol S] results in decreased expression of AMPD2 mRNA (PMID 36041667)
- [bisphenol A co-treated with the compound co-treated with bisphenol S] results in increased expression of ANAPC13 mRNA (PMID 36041667)
- [bisphenol A co-treated with the compound co-treated with bisphenol S] results in increased expression of ANAPC15 mRNA (PMID 36041667)
- [bisphenol A co-treated with the compound co-treated with bisphenol S] results in decreased expression of ANAPC7 mRNA (PMID 36041667)
- [bisphenol A co-treated with the compound co-treated with bisphenol S] results in increased expression of ANGEL2 mRNA (PMID 36041667)
- [bisphenol A co-treated with the compound co-treated with bisphenol S] results in increased expression of ANGPTL6 mRNA (PMID 36041667)
- [bisphenol A co-treated with the compound co-treated with bisphenol S] results in decreased expression of AOX1 mRNA (PMID 36041667)
- [bisphenol A co-treated with the compound co-treated with bisphenol S] results in decreased expression of AP1S1 mRNA (PMID 36041667)
- [bisphenol A co-treated with the compound co-treated with bisphenol S] results in decreased expression of AP2B1 mRNA (PMID 36041667)
- [bisphenol A co-treated with the compound co-treated with bisphenol S] results in decreased expression of AP2S1 mRNA (PMID 36041667)
- [bisphenol A co-treated with the compound co-treated with bisphenol S] results in increased expression of AP3B2 mRNA (PMID 36041667)
- [bisphenol A co-treated with the compound co-treated with bisphenol S] results in decreased expression of AP5B1 mRNA (PMID 36041667)
- [bisphenol A co-treated with the compound co-treated with bisphenol S] results in increased expression of APBB3 mRNA (PMID 36041667)
- [bisphenol A co-treated with the compound co-treated with bisphenol S] results in increased expression of APC2 mRNA (PMID 36041667)
- [bisphenol A co-treated with the compound co-treated with bisphenol S] results in decreased expression of APH1A mRNA (PMID 36041667)
- [bisphenol A co-treated with the compound co-treated with bisphenol S] results in increased expression of API5 mRNA (PMID 36041667)
- [bisphenol A co-treated with the compound co-treated with bisphenol S] results in decreased expression of APLNR mRNA (PMID 36041667)
- [bisphenol A co-treated with the compound co-treated with bisphenol S] results in increased expression of APLP1 mRNA (PMID 36041667)
- [bisphenol A co-treated with the compound co-treated with bisphenol S] results in increased expression of APLP2 mRNA (PMID 36041667)
- [bisphenol A co-treated with the compound co-treated with bisphenol S] results in increased expression of APOD mRNA (PMID 36041667)
- [bisphenol A co-treated with the compound co-treated with bisphenol S] results in increased expression of APOE mRNA (PMID 36041667)
- [bisphenol A co-treated with the compound co-treated with bisphenol S] results in increased expression of APOO mRNA (PMID 36041667)
- [bisphenol A co-treated with the compound co-treated with bisphenol S] results in decreased expression of APP mRNA (PMID 36041667)
- [bisphenol A co-treated with the compound co-treated with bisphenol S] results in decreased expression of APPL1 mRNA (PMID 36041667)
- [bisphenol A co-treated with the compound co-treated with bisphenol S] results in increased expression of APRT mRNA (PMID 36041667)
- [bisphenol A co-treated with the compound co-treated with bisphenol S] results in increased expression of AQP4 mRNA (PMID 36041667)
- [bisphenol A co-treated with the compound co-treated with bisphenol S] results in decreased expression of ARC mRNA (PMID 36041667)
- [bisphenol A co-treated with the compound co-treated with bisphenol S] results in increased expression of ARF3 mRNA (PMID 36041667)
- [bisphenol A co-treated with the compound co-treated with bisphenol S] results in decreased expression of ARF5 mRNA (PMID 36041667)
- [bisphenol A co-treated with the compound co-treated with bisphenol S] results in decreased expression of ARG2 mRNA (PMID 36041667)
- [bisphenol A co-treated with the compound co-treated with bisphenol S] results in decreased expression of ARGLU1 mRNA (PMID 36041667)
- [bisphenol A co-treated with the compound co-treated with bisphenol S] results in decreased expression of ARHGAP19 mRNA (PMID 36041667)
- [bisphenol A co-treated with the compound co-treated with bisphenol S] results in decreased expression of ARHGDIA mRNA (PMID 36041667)
- [bisphenol A co-treated with the compound co-treated with bisphenol S] results in decreased expression of ARHGEF3 mRNA (PMID 36041667)
- [bisphenol A co-treated with the compound co-treated with bisphenol S] results in increased expression of ARID1A mRNA (PMID 36041667)
- [bisphenol A co-treated with the compound co-treated with bisphenol S] results in increased expression of ARID1B mRNA (PMID 36041667)
- [bisphenol A co-treated with the compound co-treated with bisphenol S] results in decreased expression of ARIH2 mRNA (PMID 36041667)
- [bisphenol A co-treated with the compound co-treated with bisphenol S] results in increased expression of ARL8B mRNA (PMID 36041667)
- [bisphenol A co-treated with the compound co-treated with bisphenol S] results in increased expression of ARMC8 mRNA (PMID 36041667)
- [bisphenol A co-treated with the compound co-treated with bisphenol S] results in decreased expression of ARMC9 mRNA (PMID 36041667)
- [bisphenol A co-treated with the compound co-treated with bisphenol S] results in increased expression of ARNT mRNA (PMID 36041667)
- [bisphenol A co-treated with the compound co-treated with bisphenol S] results in decreased expression of ARPC3 mRNA (PMID 36041667)
- [bisphenol A co-treated with the compound co-treated with bisphenol S] results in decreased expression of ARPC4 mRNA (PMID 36041667)
- [bisphenol A co-treated with the compound co-treated with bisphenol S] results in decreased expression of ASB16 mRNA (PMID 36041667)
- [bisphenol A co-treated with the compound co-treated with bisphenol S] results in decreased expression of ASMTL mRNA (PMID 36041667)
- [bisphenol A co-treated with the compound co-treated with bisphenol S] results in increased expression of ASPHD2 mRNA (PMID 36041667)
- [bisphenol A co-treated with the compound co-treated with bisphenol S] results in decreased expression of ATG4D mRNA (PMID 36041667)
- [bisphenol A co-treated with the compound co-treated with bisphenol S] results in decreased expression of ATP1A1 mRNA (PMID 36041667)
- [bisphenol A co-treated with the compound co-treated with bisphenol S] results in decreased expression of ATP1A3 mRNA (PMID 36041667)
- [bisphenol A co-treated with the compound co-treated with bisphenol S] results in increased expression of ATP1B1 mRNA (PMID 36041667)
- [bisphenol A co-treated with the compound co-treated with bisphenol S] results in increased expression of ATP5F1A mRNA (PMID 36041667)
- [bisphenol A co-treated with the compound co-treated with bisphenol S] results in increased expression of ATP5ME mRNA (PMID 36041667)
- [bisphenol A co-treated with the compound co-treated with bisphenol S] results in decreased expression of ATP6AP1 mRNA (PMID 36041667)
- [bisphenol A co-treated with the compound co-treated with bisphenol S] results in increased expression of ATP6V0A1 mRNA (PMID 36041667)
- [bisphenol A co-treated with the compound co-treated with bisphenol S] results in decreased expression of ATP6V1B1 mRNA (PMID 36041667)
- [bisphenol A co-treated with the compound co-treated with bisphenol S] results in decreased expression of ATP6V1B2 mRNA (PMID 36041667)
- [bisphenol A co-treated with the compound co-treated with bisphenol S] results in decreased expression of ATP6V1D mRNA (PMID 36041667)
- [bisphenol A co-treated with the compound co-treated with bisphenol S] results in decreased expression of ATP6V1H mRNA (PMID 36041667)
- [bisphenol A co-treated with the compound co-treated with bisphenol S] results in decreased expression of ATP8 mRNA (PMID 36041667)
- [bisphenol A co-treated with the compound co-treated with bisphenol S] results in increased expression of ATPSCKMT mRNA (PMID 36041667)
- [bisphenol A co-treated with the compound co-treated with bisphenol S] results in decreased expression of ATXN1 mRNA (PMID 36041667)
- [bisphenol A co-treated with the compound co-treated with bisphenol S] results in increased expression of ATXN10 mRNA (PMID 36041667)
- [bisphenol A co-treated with the compound co-treated with bisphenol S] results in decreased expression of ATXN2L mRNA (PMID 36041667)
- [bisphenol A co-treated with the compound co-treated with bisphenol S] results in decreased expression of AUP1 mRNA (PMID 36041667)
- [bisphenol A co-treated with the compound co-treated with bisphenol S] results in increased expression of AURKA mRNA (PMID 36041667)
- [bisphenol A co-treated with the compound co-treated with bisphenol S] results in decreased expression of B3GNT2 mRNA (PMID 36041667)
- [bisphenol A co-treated with the compound co-treated with bisphenol S] results in increased expression of B3GNT5 mRNA (PMID 36041667)
- [bisphenol A co-treated with the compound co-treated with bisphenol S] results in decreased expression of B4GALT2 mRNA (PMID 36041667)
- [bisphenol A co-treated with the compound co-treated with bisphenol S] results in decreased expression of B9D1 mRNA (PMID 36041667)
- [bisphenol A co-treated with the compound co-treated with bisphenol S] results in decreased expression of BABAM1 mRNA (PMID 36041667)
- [bisphenol A co-treated with the compound co-treated with bisphenol S] results in increased expression of BABAM2 mRNA (PMID 36041667)
- [bisphenol A co-treated with the compound co-treated with bisphenol S] results in increased expression of BACE1 mRNA (PMID 36041667)
- [bisphenol A co-treated with the compound co-treated with bisphenol S] results in decreased expression of BAG6 mRNA (PMID 36041667)
- [bisphenol A co-treated with the compound co-treated with bisphenol S] results in increased expression of BAIAP3 mRNA (PMID 36041667)
- [bisphenol A co-treated with the compound co-treated with bisphenol S] results in increased expression of BANP mRNA (PMID 36041667)
- [bisphenol A co-treated with the compound co-treated with bisphenol S] results in decreased expression of BAX mRNA (PMID 36041667)
- [bisphenol A co-treated with the compound co-treated with bisphenol S] results in decreased expression of BAZ2A mRNA (PMID 36041667)
- [bisphenol A co-treated with the compound co-treated with bisphenol S] results in increased expression of BCAN mRNA (PMID 36041667)
- [bisphenol A co-treated with the compound co-treated with bisphenol S] results in decreased expression of BCAR1 mRNA (PMID 36041667)
- [bisphenol A co-treated with the compound co-treated with bisphenol S] results in decreased expression of BCKDHA mRNA (PMID 36041667)
- [bisphenol B co-treated with the compound co-treated with bisphenol S co-treated with NG-Nitroarginine Methyl Ester] results in decreased expression of BCL2 mRNA (PMID 39577800)
- [bisphenol B co-treated with the compound co-treated with bisphenol S] results in decreased expression of BCL2 mRNA (PMID 39577800)
- thymoquinone inhibits the reaction [[bisphenol B co-treated with the compound co-treated with bisphenol S co-treated with NG-Nitroarginine Methyl Ester] results in decreased expression of BCL2 mRNA] (PMID 39577800)
- thymoquinone inhibits the reaction [[bisphenol B co-treated with the compound co-treated with bisphenol S] results in decreased expression of BCL2 mRNA] (PMID 39577800)
- [bisphenol A co-treated with the compound co-treated with bisphenol S] results in decreased expression of BCL7B mRNA (PMID 36041667)
- [bisphenol A co-treated with the compound co-treated with bisphenol S] results in decreased expression of BCO1 mRNA (PMID 36041667)
- [bisphenol A co-treated with the compound co-treated with bisphenol S] results in increased expression of BCO2 mRNA (PMID 36041667)
- [bisphenol A co-treated with the compound co-treated with bisphenol S] results in decreased expression of BECN1 mRNA (PMID 36041667)
- [bisphenol A co-treated with the compound co-treated with bisphenol S] results in decreased expression of BEGAIN mRNA (PMID 36041667)
- [bisphenol A co-treated with the compound co-treated with bisphenol S] results in increased expression of BEX3 mRNA (PMID 36041667)
- [bisphenol A co-treated with the compound co-treated with bisphenol S] results in decreased expression of BICDL2 mRNA (PMID 36041667)
- [bisphenol A co-treated with the compound co-treated with bisphenol S] results in decreased expression of BIN1 mRNA (PMID 36041667)
- [bisphenol A co-treated with the compound co-treated with bisphenol S] results in decreased expression of BIRC2 mRNA (PMID 36041667)
- [bisphenol A co-treated with the compound co-treated with bisphenol S] results in decreased expression of BLCAP mRNA (PMID 36041667)
- [bisphenol A co-treated with the compound co-treated with bisphenol S] results in increased expression of BMYC mRNA (PMID 36041667)
- [bisphenol A co-treated with the compound co-treated with bisphenol S] results in decreased expression of BNC1 mRNA (PMID 36041667)
- [bisphenol A co-treated with the compound co-treated with bisphenol S] results in decreased expression of BOLA1 mRNA (PMID 36041667)
- [bisphenol A co-treated with the compound co-treated with bisphenol S] results in increased expression of BOLA3 mRNA (PMID 36041667)
- [bisphenol A co-treated with the compound co-treated with bisphenol S] results in increased expression of BPNT2 mRNA (PMID 36041667)
- [bisphenol A co-treated with the compound co-treated with bisphenol S] results in decreased expression of BRD1 mRNA (PMID 36041667)
- [bisphenol A co-treated with the compound co-treated with bisphenol S] results in decreased expression of BRD3 mRNA (PMID 36041667)
- [bisphenol A co-treated with the compound co-treated with bisphenol S] results in decreased expression of BRINP1 mRNA (PMID 36041667)
- [bisphenol A co-treated with the compound co-treated with bisphenol S] results in decreased expression of BRIP1 mRNA (PMID 36041667)
- [bisphenol A co-treated with the compound co-treated with bisphenol S] results in increased expression of BSCL2 mRNA (PMID 36041667)
- [bisphenol A co-treated with the compound co-treated with bisphenol S] results in decreased expression of BSG mRNA (PMID 36041667)
- [bisphenol A co-treated with the compound co-treated with bisphenol S] results in decreased expression of BTAF1 mRNA (PMID 36041667)
- [bisphenol A co-treated with the compound co-treated with bisphenol S] results in increased expression of BTD mRNA (PMID 36041667)
- [bisphenol A co-treated with the compound co-treated with bisphenol S] results in increased expression of BTF3 mRNA (PMID 36041667)
- [bisphenol A co-treated with the compound co-treated with bisphenol S] results in increased expression of BTG1 mRNA (PMID 36041667)
- [bisphenol A co-treated with the compound co-treated with bisphenol S] results in increased expression of BUD31 mRNA (PMID 36041667)
- [bisphenol A co-treated with the compound co-treated with bisphenol S] results in decreased expression of C10H5ORF15 mRNA (PMID 36041667)
- [bisphenol A co-treated with the compound co-treated with bisphenol S] results in decreased expression of C13H1ORF53 mRNA (PMID 36041667)
- [bisphenol A co-treated with the compound co-treated with bisphenol S] results in decreased expression of C1H11ORF16 mRNA (PMID 36041667)
- [bisphenol A co-treated with the compound co-treated with bisphenol S] results in increased expression of C1H11ORF58 mRNA (PMID 36041667)
- [bisphenol A co-treated with the compound co-treated with bisphenol S] results in decreased expression of C1H15ORF40 mRNA (PMID 36041667)
- [bisphenol A co-treated with the compound co-treated with bisphenol S] results in decreased expression of C1H19ORF81 mRNA (PMID 36041667)
- [bisphenol A co-treated with the compound co-treated with bisphenol S] results in decreased expression of C1QL1 mRNA (PMID 36041667)
- [bisphenol A co-treated with the compound co-treated with bisphenol S] results in decreased expression of C20H21ORF58 mRNA (PMID 36041667)
- [bisphenol A co-treated with the compound co-treated with bisphenol S] results in decreased expression of C2CD2L mRNA (PMID 36041667)
- [bisphenol A co-treated with the compound co-treated with bisphenol S] results in decreased expression of C2H4ORF46 mRNA (PMID 36041667)
- [bisphenol A co-treated with the compound co-treated with bisphenol S] results in decreased expression of C3H11ORF96 mRNA (PMID 36041667)
- [bisphenol A co-treated with the compound co-treated with bisphenol S] results in decreased expression of C5H1ORF216 mRNA (PMID 36041667)
- [bisphenol A co-treated with the compound co-treated with bisphenol S] results in increased expression of C8H15ORF61 mRNA (PMID 36041667)
- [bisphenol A co-treated with the compound co-treated with bisphenol S] results in increased expression of C9 mRNA (PMID 36041667)
- [bisphenol A co-treated with the compound co-treated with bisphenol S] results in decreased expression of CABIN1 mRNA (PMID 36041667)
- [bisphenol A co-treated with the compound co-treated with bisphenol S] results in decreased expression of CABP1 mRNA (PMID 36041667)
- [bisphenol A co-treated with the compound co-treated with bisphenol S] results in decreased expression of CACNA1B mRNA (PMID 36041667)
- [bisphenol A co-treated with the compound co-treated with bisphenol S] results in increased expression of CALY mRNA (PMID 36041667)
- [bisphenol A co-treated with the compound co-treated with bisphenol S] results in decreased expression of CAMK1 mRNA (PMID 36041667)
- [bisphenol A co-treated with the compound co-treated with bisphenol S] results in increased expression of CAMKV mRNA (PMID 36041667)
- [bisphenol A co-treated with the compound co-treated with bisphenol S] results in decreased expression of CAMTA2 mRNA (PMID 36041667)
- [bisphenol A co-treated with the compound co-treated with bisphenol S] results in decreased expression of CAPN10 mRNA (PMID 36041667)
- [bisphenol A co-treated with the compound co-treated with bisphenol S] results in decreased expression of CAPZB mRNA (PMID 36041667)
- [bisphenol A co-treated with the compound co-treated with bisphenol S] results in decreased expression of CAR11 mRNA (PMID 36041667)
- [bisphenol A co-treated with the compound co-treated with bisphenol S] results in decreased expression of CAR5A mRNA (PMID 36041667)

Compound: bisphenol F (MeSH C000611646)
